Reaction: L-1-phosphatidyl-inositols + Plant-Ceramides-I = DIACYLGLYCEROL + an N-acylsphinganine-(1D-myo-inositol)
Not balanced or not checked.

The same reaction in each source database:
- ModelSEED: L-1-phosphatidyl-inositols + Plant-Ceramides-I = DIACYLGLYCEROL + Inositolphosphoryl-Ceramides

Names: RXN-7795.c; RXN-7795.g

Source identifiers: ModelSEED rxn24445, ModelSEED rxn24446
MetaNetX MNXR177002
